Isopentenyl diphosphate biosynthesis via DXP pathway in Pseudomonas fluorescens

Class: Isoprenoid biosynthesis

Sub-pathway: isopentenyl diphosphate from 1-deoxy-D-xylulose 5-phosphate
Step 6 of 6: 4-hydroxy-3-methylbut-2-enyl diphosphate reductase, gene ispH, UniProt P21864, EC 1.17.7.4
  isopentenyl diphosphate + 2 oxidized [2Fe-2S]-[ferredoxin] + H2O = (2E)-4-hydroxy-3-methylbut-2-enyl diphosphate + 2 reduced [2Fe-2S]-[ferredoxin] + 2 H(+) [RHEA:24488]
  dimethylallyl diphosphate + 2 oxidized [2Fe-2S]-[ferredoxin] + H2O = (2E)-4-hydroxy-3-methylbut-2-enyl diphosphate + 2 reduced [2Fe-2S]-[ferredoxin] + 2 H(+) [RHEA:24825]
  Cofactors: [4Fe-4S] cluster
  Evidence for the pathway: by sequence model
